Reaction: a [protein]-(S)-2-(C-substituted-aminomethyl)-4-acyl-5-methyl-1,3-oxazole (MNXM1134681) + H2O2 (MNXM732620) = a [protein]-(S,S)-2-(C-substituted-aminomethyl)-4-acyl-5-methyl-2-oxazoline (MNXM1134682) + O2 (MNXM735438)
Mass and charge balanced.
Compounds:
- a [protein]-(S)-2-(C-substituted-aminomethyl)-4-acyl-5-methyl-1,3-oxazole (MNXM1134681; metacycM:Protein-Methyloxazole), C6H5N2O2*3, charge 0, SMILES [*]N[C@@H]([*])C1=NC(C([*])=O)=C(C)O1
- H2O2 (MNXM732620; chebi:16240), H2O2, charge 0, SMILES [H]OO[H]
- a [protein]-(S,S)-2-(C-substituted-aminomethyl)-4-acyl-5-methyl-2-oxazoline (MNXM1134682; metacycM:Protein-Methyloxazoline), C6H7N2O2*3, charge 0, SMILES [*]N[C@@H]([*])C1=N[C@H](C([*])=O)[C@@H](C)O1
- O2 (MNXM735438; chebi:15379), O2, charge 0, SMILES O=O

The same reaction in each source database:
- MetaCyc: a [protein]-(S,S)-2-(C-substituted-aminomethyl)-4-acyl-5-methyl-2-oxazoline + dioxygen => a [protein]-(S)-2-(C-substituted-aminomethyl)-4-acyl-5-methyl-1,3-oxazole + hydrogen peroxide

Names: oxazoline dehydrogenase
EC numbers: 1.3.3.16 (oxazoline dehydrogenase)
Source identifiers: MetaCyc RXN-21188
MetaNetX MNXR192941
